Organism: Corynebacterium glutamicum ATCC 13032
Source: Abasy Atlas

Targets (1):
- glcB (cg2559), malate synthase G: strong evidence

Regulon: cspA2 regulon
Regulator gene: cg0371
